# IlvY regulon

Organism: Shewanella sediminis HAW-EB3
Source: RegPrecise 3
Regulator type: Transcription factor
Regulation mode: activator (repressor)
Size: 2 genes in 2 operons
Method: comparative genomics reconstruction; positions are relative to the first gene's start codon

Regulated operons:
Operon ilvC
  Sites: GTTGCGTAAAGCGCAAT at -139 (score 4.6); ATATCATTTTAAGCAAT at -108 (score 4.9)
  ilvC (Ssed_4166): Ketol-acid reductoisomerase (EC 1.1.1.86)
Operon ilvY
  Sites: ATTGCTTAAAATGATAT at -132 (score 4.9); ATTGCGCTTTACGCAAC at -101 (score 4.6)
  ilvY (Ssed_4167): HTH-type transcriptional regulator IlvY

Biological process: Branched-chain amino acid biosynthesis
Effector: Acetohydroxybutyrate; 2-Acetolactate
Regulator family: LysR
Regulator locus tag: Ssed_4167
Regulog: IlvY - Shewanellaceae
